Biosynthetic Pathway with Documented in Vitro Allosteric Inhibition.The three committed enzymes in  biosynthesis are highlighted with blue boxes
A Regulatory Hierarchy of the Arabidopsis Branched-Chain Amino Acid Metabolic Network. Anqi Xing, et al. Plant Cell. 2017 Jun;29(6):1480-1499. PMC5502462, F1

Biosynthetic Pathway with Documented in Vitro Allosteric Inhibition.The three committed enzymes in biosynthesis are highlighted with blue boxes. Known in vitro feedback inhibition by end products is shown with red bars. AK, aspartate kinase; AK-HSDH, aspartate kinase/homoserine dehydrogenase; DHDPS, dihydrodipicolinate synthase; HSK, homoserine kinase; TS, threonine synthase; CGS, cystathionine γ-synthase; MGL, methionine γ-lyase; OMR1, l-O-methylthreonine resistant 1; TD, threonine deaminase; AHASL, acetohydroxyacid synthase large subunit; AHASS1 and AHASS2, acetohydroxyacid synthase small subunit 1 and 2; IPMS1 and IPMS2, isopropylmalate synthase 1 and 2.
